# XRCC4
Organism: Homo sapiens
Identifier: Q13426
Protein name: DNA repair protein XRCC4

Regulation collected from pathway and interaction resources:
PRKDC (DNA-dependent protein kinase catalytic subunit) activates XRCC4 [HINT, HPRD, NetworKIN, PhosphoPoint, PhosphoSite, REACH, RLIMS-P, SIGNOR, SPIKE, Sparser, Wang, dbPTM, iPTMnet, phosphoELM; PMID 33854234, 37256947, 9259561, 9430729, 17570479, 12218164, 14599745, 15177042, 25166505, 26666690, 26774286, 30247612, 33503430, 15941674, 25391321, 10922471]
NHEJ1 (Non-homologous end-joining factor 1) activates XRCC4 [DIP, HINT, HPRD, IntAct, Lit-BM-17, REACH, Sparser, Wang; PMID 21070942, 21768349, 16439205, 17567543, 18064046, 21349273, 21775435, 29997244, 31548606, 33854234, 34352203, 37256947, 37256950, 37311458, 22228831]
CSNK2A1 (Casein kinase II subunit alpha) acts on XRCC4 [HPRD, PhosphoPoint, PhosphoSite, SPIKE, iPTMnet; PMID 15385968, 18077224, 20852255]
AHNAK (Neuroblast differentiation-associated protein AHNAK) activates XRCC4 [HPRD, Wang; PMID 15177040]
CHD2 (ATP-dependent chromatin remodeler CHD2) activates XRCC4 [SIGNOR; PMID 26895424]
CSNK2A1+CSNK2B complex activates XRCC4 [SPIKE; PMID 15385968]
CUL1+FBXW7+SKP1 complex activates XRCC4 [SIGNOR; PMID 26774286]
DCLRE1C (Protein artemis) activates XRCC4 [SPIKE, Wang; PMID 16857680]
PRKDC+XRCC6 complex activates XRCC4 [SPIKE; PMID 14726021]
SUMO1 (Small ubiquitin-related modifier 1) activates XRCC4 [SPIKE; PMID 16478998]
XRCC5+XRCC6 complex activates XRCC4 [SPIKE; PMID 17124166]
Signalling regulators without a cited paper, each activates XRCC4: CDK5, MAPK8, PTK2, STK17A, WEE1 [Wang]; PRKACA [PhosphoNetworks, Wang]
E2F4 (Transcription factor E2F4) regulates transcription of XRCC4 [HTRIdb; PMID 17531812]
FOXP3 (Forkhead box protein P3) regulates transcription of XRCC4 [HTRIdb; PMID 20554955]
Small molecules without a cited paper, each acts on XRCC4: 148124 [CancerDrugsDB]
Phosphorylation at Thr233 by CSNK2A1 [PhosphoSite]
Phosphorylation at Ser260 by PRKDC [KEA, PhosphoSite, REACH, RLIMS-P, Sparser, dbPTM, phosphoELM; PMID 17570479, 15941674, 25391321, 26666690, 30247612, 15177042]
Ubiquitination at Lys296 by SKP1 [SIGNOR; PMID 26774286]; CUL1 [SIGNOR; PMID 26774286]; FBXW7 [SIGNOR; PMID 26774286]
Phosphorylation at Ser304 by PRKDC [KEA, PhosphoSite, phosphoELM; PMID 17570479]
Phosphorylation at Ser320 by PRKDC [HPRD, KEA, PhosphoSite, REACH, RLIMS-P, Sparser, dbPTM, phosphoELM; PMID 17570479, 26666690, 30247612, 15177042]
Phosphorylation at Ser327 by PRKDC [HPRD, PhosphoSite, RLIMS-P, SIGNOR, phosphoELM; PMID 26774286]
Phosphorylation at Ser328 by PRKDC [HPRD, PhosphoSite, SIGNOR, phosphoELM; PMID 26774286]
Binding partners, no direction known: ACTN1 [HPRD, SPIKE; PMID 16189514, 16713569]; APLF [HINT, HPRD, IntAct, Lit-BM-17, SPIKE; PMID 17353262, 17396150, 23178593, 26519825, 33961781, 26186194]; APTX [HINT, HPRD, IntAct, Lit-BM-17, SPIKE; PMID 15380105, 16439205, 33961781, 16713569, 16964241, 26186194, 19442253]; BIN1 [HPRD, IntAct, Lit-BM-17; PMID 16275660]; CHD3 [HPRD, SPIKE; PMID 16169070, 16713569]; FAM9B [HINT, HuRI, IntAct; PMID 33961781, 25416956, 31515488, 32296183]; IFFO1 [HINT, HPRD, IntAct; PMID 31548606, 33961781, 16189514]; LIG4 [BioGRID, DIP, HINT, HPRD, HuRI, IntAct, Lit-BM-17, SPIKE, Wang; PMID 11702069, 11809878, 30496552, 21070942, 22658747, 10945980, 15194694, 17567543, 19332554, 22529269, 23219551, 25910212, 31548606, 33854234, 33961781, 34352203, 37256947, 37256950, 37311458, 9242410, 9259561, 10854421, 25416956, 32296183, 10757784, 15520013, 26186194, 17145710]; POLL [SPIKE; PMID 14561766]; POLM [SPIKE, Wang; PMID 12077346]; VIM [HPRD, SPIKE; PMID 16169070, 16713569]; XRCC4 [BioGRID, DIP, HINT, HPRD, HuRI, IntAct, Lit-BM-17; PMID 11080143, 21070942, 21768349, 11702069, 17567543, 19332554, 21775435, 21936820, 25910212, 33854234, 34352203, 37256947, 37256950, 37311458, 10854421, 9352367, 16169070, 25416956, 31515488, 32296183]; XRCC6 [DIP, HINT, IntAct, Wang; PMID 17124166, 26496610]

Intercellular roles and location: intracellular